Sarma2012 - Oscillations in MAPK cascade (S2), inclusion of external signalling module (BioModels BIOMD0000000442)

Organism: cellular organisms
Publication: PMID 22694947
Annotated as: GO:0000165

Sarma2012 - Oscillations in MAPK cascade (S2), inclusion of external signalling module
Two plausible designs (S1 and S2) of coupled positive and negative feedback loops of MAPK cascade has been described in this paper. This model corresponds to model S2 that comprises negative feedback from MK-PP to MKKK-P layer coupled to positive feedback from MK-PP to MKK-PP layer. In addition, a positive feedback loop from S2 to the phosphorylation step of Kinase X has been introduced.
This model is described in the article:
Oscillations in MAPK cascade triggered by two distinct designs of coupled positive and negative feedback loops.
Sarma U, Ghosh I.
BMC Res Notes. 2012 Jun 13;5:287.
Abstract:
BACKGROUND:
Feedback loops, both positive and negative are embedded in the Mitogen Activated Protein Kinase (MAPK) cascade. In the three layer MAPK cascade, both feedback loops originate from the terminal layer and their sites of action are either of the two upstream layers. Recent studies have shown that the cascade uses coupled positive and negative feedback loops in generating oscillations. Two plausible designs of coupled positive and negative feedback loops can be elucidated from the literature; in one design the positive feedback precedes the negative feedback in the direction of signal flow and vice-versa in another. But it remains unexplored how the two designs contribute towards triggering oscillations in MAPK cascade. Thus it is also not known how amplitude, frequency, robustness or nature (analogous/digital) of the oscillations would be shaped by these two designs.
RESULTS:
We built two models of MAPK cascade that exhibited oscillations as function of two underlying designs of coupled positive and negative feedback loops. Frequency, amplitude and nature (digital/analogous) of oscillations were found to be differentially determined by each design. It was observed that the positive feedback emerging from an oscillating MAPK cascade and functional in an external signal processing module can trigger oscillations in the target module, provided that the target module satisfy certain parametric requirements. The augmentation of the two models was done to incorporate the nuclear-cytoplasmic shuttling of cascade components followed by induction of a nuclear phosphatase. It revealed that the fate of oscillations in the MAPK cascade is governed by the feedback designs. Oscillations were unaffected due to nuclear compartmentalization owing to one design but were completely abolished in the other case.
CONCLUSION:
The MAPK cascade can utilize two distinct designs of coupled positive and negative feedback loops to trigger oscillations. The amplitude, frequency and robustness of the oscillations in presence or absence of nuclear compartmentalization were differentially determined by two designs of coupled positive and negative feedback loops. A positive feedback from an oscillating MAPK cascade was shown to induce oscillations in an external signal processing module, uncovering a novel regulatory aspect of MAPK signal processing.

Compartments: compartment (size 1) GO:0005623

Species
- MKKK: symbol species_0; initial 1000; UniProt P04049 RAF1
- MKKK_P: symbol species_1; initial 0; UniProt P04049 RAF1; KEGG C00562
- MKK: symbol species_2; initial 4000; UniProt Q02750 MAP2K1
- MKK_P: symbol species_3; initial 0; UniProt Q02750 MAP2K1; KEGG C00562
- MKK_PP: symbol species_4; initial 0; UniProt Q02750 MAP2K1; KEGG C00562
- M: symbol species_5; initial 1000; UniProt P28482 MAPK1
- M_P: symbol species_6; initial 0; UniProt P28482 MAPK1; KEGG C00562
- M_PP: symbol species_7; initial 0; UniProt P28482 MAPK1; KEGG C00562
- P1: symbol species_8; initial 100; UniProt P51452 DUSP3
- P2: symbol species_9; initial 500; UniProt P51452 DUSP3
- P3: symbol species_10; initial 500; UniProt P51452 DUSP3
- X: symbol species_11; initial 100; UniProt P28482 MAPK1
- X_P: symbol species_12; initial 0; UniProt P28482 MAPK1; KEGG C00562

Reactions
1. 1: MKKK => MKKK_P
   modifiers: M_PP (raises the rate), MKKK
   rate = compartment_0 * function_4_1_1(A, K1, Ka, V1, species_0, species_7)
   with A = 100, K1 = 15, Ka = 500, V1 = 6
   GO:0016310
2. 3: MKK => MKK_P
   modifiers: MKKK_P (raises the rate), MKK_P, M_PP (lowers the rate), MKK
   rate = compartment_0 * function_4_3_1(K3, KI, k3, species_1, species_2, species_3, species_7)
   with K3 = 20, KI = 9, k3 = 0.1
   GO:0016310
3. 4: MKK_P => MKK_PP
   modifiers: MKKK_P (raises the rate), MKK (lowers the rate), M_PP (lowers the rate), MKK_P
   rate = compartment_0 * function_4_4_1(K4, KI, k4, species_1, species_2, species_3, species_7)
   with K4 = 20, KI = 9, k4 = 0.1
   GO:0016310
4. 7: M => M_P
   modifiers: MKK_PP (raises the rate), M_P, M
   rate = compartment_0 * function_4_7_1(K7, k7, species_4, species_5, species_6)
   with K7 = 20, k7 = 0.1
   GO:0016310
5. 8: M_P => M_PP
   modifiers: MKK_PP (raises the rate), M (lowers the rate), M_P
   rate = compartment_0 * function_4_8_1(K8, k8, species_4, species_5, species_6)
   with K8 = 20, k8 = 0.1
   GO:0016310
6. 2: MKKK_P => MKKK
   modifiers: P1 (raises the rate), MKKK_P
   rate = compartment_0 * function_4_2_1(K2, k2, species_1, species_8)
   with K2 = 100, k2 = 0.1
   GO:0016311
7. 5: MKK_PP => MKK_P
   modifiers: P2 (raises the rate), MKK_P, MKK_PP
   rate = compartment_0 * function_4_5_1(K5, k5, species_3, species_4, species_9)
   with K5 = 20, k5 = 0.02
   GO:0016311
8. 6: MKK_P => MKK
   modifiers: P2 (raises the rate), MKK_PP (lowers the rate), MKK_P
   rate = compartment_0 * function_4_6_1(K6, k6, species_3, species_4, species_9)
   with K6 = 20, k6 = 0.02
   GO:0016311
9. 9: M_PP => M_P
   modifiers: P3 (raises the rate), M_P, M, M_PP
   rate = compartment_0 * function_4_9_1(K9, k9, species_10, species_6, species_7)
   with K9 = 20, k9 = 0.02
   GO:0016311
10. 10: M_P => M
   modifiers: P3 (raises the rate), M_PP (lowers the rate), M, M_P
   rate = compartment_0 * function_4_10_1(K10, k10, species_10, species_6, species_7)
   with K10 = 20, k10 = 0.02
   GO:0016311
11. 11: X => X_P
   modifiers: M_PP (raises the rate), X
   rate = compartment_0 * function_1(V11, species_11, K11, A, species_7, Ka)
   with V11 = 0.1, K11 = 50, A = 100, Ka = 500
   GO:0016310
12. 12: X_P => X
   modifiers: X_P
   rate = compartment_0 * function_2(V12, species_12, K12)
   with V12 = 0.5, K12 = 50
   GO:0016311

Functions
- function_4_1_1(A, K1, Ka, V1, species_0, species_7) = V1 * species_0 / K1 / (1 + species_0 / K1) * (1 + A * species_7 / Ka) / (1 + species_7 / Ka)
- function_4_3_1(K3, KI, k3, species_1, species_2, species_3, species_7) = k3 * species_1 * species_2 / K3 / ((1 + species_2 / K3 + species_3 / K3) * (1 + species_7 / KI))
- function_4_4_1(K4, KI, k4, species_1, species_2, species_3, species_7) = k4 * species_1 * species_3 / K4 / ((1 + species_2 / K4 + species_3 / K4) * (1 + species_7 / KI))
- function_4_7_1(K7, k7, species_4, species_5, species_6) = k7 * species_4 * species_5 / K7 / (1 + species_5 / K7 + species_6 / K7)
- function_4_8_1(K8, k8, species_4, species_5, species_6) = k8 * species_4 * species_6 / K8 / (1 + species_5 / K8 + species_6 / K8)
- function_4_2_1(K2, k2, species_1, species_8) = k2 * species_8 * species_1 / K2 / (1 + species_1 / K2)
- function_4_5_1(K5, k5, species_3, species_4, species_9) = k5 * species_9 * species_4 / K5 / (1 + species_4 / K5 + species_3 / K5)
- function_4_6_1(K6, k6, species_3, species_4, species_9) = k6 * species_9 * species_3 / K6 / (1 + species_4 / K6 + species_3 / K6)
- function_4_9_1(K9, k9, species_10, species_6, species_7) = k9 * species_10 * species_7 / K9 / (1 + species_7 / K9 + species_6 / K9)
- function_4_10_1(K10, k10, species_10, species_6, species_7) = k10 * species_10 * species_6 / K10 / (1 + species_7 / K10 + species_6 / K10)
- function_1(V11, X, K11, A, species_7, Ka) = V11 * X / K11 / (1 + X / K11) * (1 + A * species_7 / Ka) / (1 + species_7 / Ka)
- function_2(V12, X_P, K12) = V12 * X_P / (K12 + X_P)